Histidine Metabolism in an organism that the file does not name
Subsystem of OptFlux repository model iCce806, a genome-scale metabolic model of an organism that the file does not name. It holds 10 reactions and 12 genes.

reaction | equation | compartment | EC | gene rule | PMID
r_ATPPRT: ATP_phosphoribosyltransferase | ATP + 5 Phospho alpha D ribose 1 diphosphate -> Diphosphate + 1 5 Phosphoribosyl ATP | cytosol | 2.4.2.17 | cce_4249 and cce_2783 | -
r_PRATPP: phosphoribosyl ATP pyrophosphatase | H2O + 1 5 Phosphoribosyl ATP -> H+ + Diphosphate + 1 5 Phosphoribosyl AMP | cytosol | 3.6.1.31 | (cce_0030) or (cce_4845) | -
r_PRAMPC: phosphoribosyl AMP cyclohydrolase | H2O + H+ + 1 5 Phosphoribosyl AMP -> 1 5 Phosphoribosyl 5 5 phosphoribosylaminomethylideneaminoimidazole 4 carboxamide | cytosol | 3.5.4.19 | (cce_0030) or (cce_4845) | -
r_PRMICII: 1 5 phosphoribosyl 5 5 phosphoribosylaminomethylideneaminoimidazole 4 carboxamide isomerase irreversible | 1 5 Phosphoribosyl 5 5 phosphoribosylaminomethylideneaminoimidazole 4 carboxamide -> 5 5 phospho 1 deoxyribulos 1 ylaminomethylideneamino 1 5 phosphoribosylimidazole 4 carboxamide | cytosol | 5.3.1.16 | cce_4140 | -
r_IG3PS: Imidazole glycerol 3 phosphate synthase | L Glutamine + 5 5 phospho 1 deoxyribulos 1 ylaminomethylideneamino 1 5 phosphoribosylimidazole 4 carboxamide -> 5 Amino 1 5 Phospho D ribosylimidazole 4 carboxamide + D erythro 1 Imidazol 4 ylglycerol 3 phosphate + L Glutamate + 2 H+ | cytosol | - | cce_0282 and cce_0309 | -
r_IGPDH: imidazoleglycerol phosphate dehydratase | D erythro 1 Imidazol 4 ylglycerol 3 phosphate + H+ -> H2O + 3 Imidazol 4 yl 2 oxopropyl phosphate | cytosol | 4.2.1.19 | cce_3290 | -
r_HSTPT: histidinol phosphate transaminase | L Glutamate + 3 Imidazol 4 yl 2 oxopropyl phosphate -> 2 Oxoglutarate + H+ + L Histidinol phosphate | cytosol | 2.6.1.9 | cce_3292 | -
r_HISTP: histidinol_phosphatase | H2O + L Histidinol phosphate -> L Histidinol + Phosphate | cytosol | 3.1.3.15 | cce_3290 | -
r_HISD: histidinol_dehydrogenase | H2O + L Histidinol + 2 NAD+ -> 3 H+ + L Histidine + 2 Nicotinamide adenine dinucleotide reduced | cytosol | 1.1.1.23 | (cce_2314) or (cce_4520) | -
r_HISTRS: Histidyl tRNA synthetase | ATP + L Histidine + tRNAHis HOX -> AMP + L Histidyl tRNAHis + Diphosphate | cytosol | 6.1.1.21 | cce_2975 | -

Genes: cce_4249, cce_2783, cce_2314, cce_4520, cce_3290, cce_2975, cce_3292, cce_0282, cce_0309, cce_0030, cce_4845, cce_4140